Curated chemical-gene interactions, Comparative Toxicogenomics Database
Organism: Xenopus laevis

Effects on cell and tissue processes:
- the compound results in increased pigmentation, in Tissues (PMID 26443706)

Compound: SHU 9119 (MeSH C103272)
